MNXR151095: ribonuclease T2

Reaction: an [RNA]-3'-ribonucleoside-3'-phosphate (MNXM728800) + a 3'-half-tRNA molecule with a 5'-OH end (MNXM729271) = RNA (MNXM90337) + H2O (WATER)
Not balanced or not checked.
Compounds:
- an [RNA]-3'-ribonucleoside-3'-phosphate (MNXM728800; metacycM:3-Prime-Phosphate-Terminated-RNAs), C5H7O10P2*2, charge -3, SMILES [*]OP(=O)([O-])OC[C@H]1O[C@@H]([*])[C@H](O)[C@@H]1OP(=O)([O-])[O-]
- a 3'-half-tRNA molecule with a 5'-OH end (MNXM729271; metacycM:Pre-tRNA-3-prime-half-molecules), C5H8O7P*2, charge -1, SMILES [*]OP(=O)([O-])O[C@H]1[C@@H](O)[C@H]([*])O[C@@H]1CO
- RNA (MNXM90337; keggC:C00046), C15H26O19P3*3, charge 0, SMILES [*][C@@H]1O[C@H](COP(=O)(O)O[C@H]2[C@@H](O)[C@H]([*])O[C@@H]2COP(=O)(O)O[C@H]2[C@@H](O)[C@H]([*])O[C@@H]2COP(=O)(O)O)[C@@H](O)[C@H]1O
- H2O (WATER; mnx:WATER), H2O, charge 0, SMILES [H]O[H]
EC numbers: 4.6.1; 4.6.1.19 (ribonuclease T2)

The same reaction in each source database:
- MetaCyc 3.1.27.5-RXN: a ribonucleic acid + H2O => an [RNA]-3'-ribonucleoside-3'-phosphate + a 5'-hydroxy-ribonucleotide-3'-[RNA] + H+
- MetaCyc RXN-23861: a ribonucleic acid + H2O => an [RNA]-3'-ribonucleoside-3'-phosphate + a 5'-hydroxy-ribonucleotide-3'-[RNA] + H+
